Organism: Bos taurus
Type: enzyme
EC: 2.4.3.9
General function: Involved in lactosylceramide alpha-2,3-sialyltransferas
Specific function: Catalyzes the formation of ganglioside GM3 (alpha-N-acetylneuraminyl-2,3-beta-D-galactosyl-1, 4-beta-D-glucosylceramide).

Associated metabolites
Cytidine monophosphate N-acetylneuraminic acid

Protein: Lactosylceramide alpha-2,3-sialyltransferase (gene ST3GAL5, UniProt Q70D51, BMDBP00792)